ifn gamma signaling pathway

Organism: Homo sapiens
Source: BioCarta (as imported by the Pathway Interaction Database) ifngpathway2

Steps (the source gives no order; links and order are inferred where one step's product is used by another):

Step 1: Complex assembly
Equation: IFN-gamma R-alpha/JAK1 + IFN-gamma R-beta/JAK2 → IFN-gamma R-alpha/IFN-gamma R-beta/JAK1/JAK2
Where:
  IFN-gamma R-alpha/JAK1 = complex of JAK1, IFN-gamma R-alpha (IFNGR1)
  IFN-gamma R-beta/JAK2 = complex of JAK2, IFN-gamma R-beta (2460)
  IFN-gamma R-alpha/IFN-gamma R-beta/JAK1/JAK2 = complex of JAK1, JAK2, IFN-gamma R-beta (2460), IFN-gamma R-alpha (IFNGR1)
Followed by: step 2

Step 2: Complex assembly
Equation: 2 IFN-gamma R-alpha/IFN-gamma R-beta/JAK1/JAK2 + IFN-gamma (IFNG) [extracellular region] → IFN-gamma/IFN-gamma R-alpha/IFN-gamma R-beta/IFN-gamma R-alpha/IFN-gamma R-beta/JAK1/JAK1/JAK2/JAK2
Where:
  IFN-gamma/IFN-gamma R-alpha/IFN-gamma R-beta/IFN-gamma R-alpha/IFN-gamma R-beta/JAK1/JAK1/JAK2/JAK2 = complex of IFN-gamma (IFNG), 2 JAK1, 2 JAK2, 2 IFN-gamma R-beta (2460), 2 IFN-gamma R-alpha (IFNGR1)
Followed by: step 3

Step 3
Equation: STAT1 → STAT1 {active}
Enzyme or catalyst: IFN-gamma/IFN-gamma R-alpha/IFN-gamma R-beta/IFN-gamma R-alpha/IFN-gamma R-beta/JAK1/JAK1/JAK2/JAK2
Followed by: step 4

Step 4: Complex assembly
Equation: 2 STAT1 {active} → STAT1/STAT1 (GAF) {active} [cytoplasm]
Where:
  STAT1/STAT1 (GAF) {active} = complex of 2 STAT1
Followed by: step 5

Step 5: Transport
Equation: STAT1/STAT1 (GAF) {active} [cytoplasm] → STAT1/STAT1 (GAF) {active} [nucleus]
Followed by: step 6

Step 6: Gene expression
Activated by: STAT1/STAT1 (GAF) {active} [nucleus]

Members (6): 2460, IFNG, IFNGR1, JAK1, JAK2, STAT1